Data on one enzyme class from the literature (BRENDA)

Substrates and products:
- 7-methoxycoumarin-4-acetyl-Arg-Pro-Lys-Pro-Tyr-Ala-Nva-Trp-Met-Lys(Dnp)-NH2 + H2O -> ?; Aeropyrum pernix, Aeropyrum pernix DSM 11879 [Sako 1997]
- 7-methoxycoumarin-4-acetyl-Arg-Pro-Lys-Pro-Val-Glu-Nva-Trp-Arg-Lys(Dnp)-NH2 + H2O -> ?; Aeropyrum pernix, Aeropyrum pernix DSM 11879 [Sako 1997]
- 7-methoxycoumarin-4-acetyl-Pro-Leu-Gly-Leu-A2pr(Dnp)-Ala-Arg-NH2 + H2O -> ?; Aeropyrum pernix, Aeropyrum pernix DSM 11879 [Sako 1997]
- azocasein + H2O -> ?; Aeropyrum pernix, Aeropyrum pernix DSM 11879 [Sako 1997]

Metals and ions:
- CaCl2 (the maximal enzymatic activity is obtained at 110°C in the presence of CaCl2. In the absence of CaCl2, the maximal activity observed is obtained at 100°C. Below 100°C the enzyme activity does not show significant differences either with or without CaCl2. Concentrations higher than 1 mM CaCl2 show an inhibitory effect on enzymatic activity); Aeropyrum pernix [Sako 1997]

Activators (+):
- SDS (1%, 7% loss of acivity. 2% 2.6fold activation); Aeropyrum pernix [Sako 1997]

Inhibitors (-):
- CaCl2 (the maximal enzymatic activity is obtained at 110°C in the presence of CaCl2. In the absence of CaCl2, the maximal activity observed is obtained at 100°C. Below 100°C the enzyme activity does not show significant differences either with or without CaCl2. Concentrations higher than 1 mM CaCl2 show an inhibitory effect on enzymatic activity); Aeropyrum pernix [Sako 1997]
- diisopropyl fluorophosphate (1 mM, 81% inhibition); Aeropyrum pernix [Sako 1997]
- EDTA (1 mM, complete loss of activity); Aeropyrum pernix [Sako 1997]
- EGTA (1 mM, 96% inhibition); Aeropyrum pernix [Sako 1997]
- phenylmethylsulfonyl fluoride (1 mM, 45% inhibition); Aeropyrum pernix [Sako 1997]
- soybean trypsin (1 mg/ml, 82% inhibition); Aeropyrum pernix [Sako 1997]

Localisation:
- extracellular; Aeropyrum pernix [Sako 1997]

Source tissue:
- culture supernatant; Aeropyrum pernix [Sako 1997]

Subunits:
- monomer (1 * 52000, SDS-PAGE); Aeropyrum pernix [Sako 1997]

Molecular weight:
- 52000 Da (1 * 52000, SDS-PAGE); Aeropyrum pernix [Sako 1997]
- 53000 Da (gel filtration); Aeropyrum pernix [Sako 1997]

pH optimum:
- 6-8 (azocasein hydrolysis); Aeropyrum pernix [Sako 1997]

pH range:
- 4.5-9 (pH 4.5: about 30% of maximal activity, pH 9.0: about 65% loss of maximal activity); Aeropyrum pernix [Sako 1997]

Temperature optimum:
- 100 °C (in absence of CaCl2); Aeropyrum pernix [Sako 1997]
- 110 °C (in the presence of 1 mM CaCl2); Aeropyrum pernix [Sako 1997]

Temperature range:
- 80-130 °C (80°C: about 50% of maximal activity, 130°C: about 35% of maximal activity, in the presence of 1 mM CaCl2); Aeropyrum pernix [Sako 1997]

Thermal stability:
- 120 °C (half-life: 2.5 h, in the presence of 1 mM CaCl2); Aeropyrum pernix [Sako 1997]
- 125 °C (half-life: 1.2 h, in the presence of 1 mM CaCl2); Aeropyrum pernix [Sako 1997]

Organic solvents:
- 2-mercaptoethanol (1% 2-mercaptoethanol, 31% loss of activity. 5% 2-mercaptoethanol, 56% loss of activity); Aeropyrum pernix [Sako 1997]
- dithiothreitol (1 mM, 8% loss of activity. 5 mM, 33% loss of activity); Aeropyrum pernix [Sako 1997]
- guanidine-HCl (1 M, no loss of activity. 4 M, 37% loss of activity); Aeropyrum pernix [Sako 1997]
- SDS (1% SDS, 7% loss of acivity. 2% SDS, 2.6fold activation); Aeropyrum pernix [Sako 1997]
- urea (4 M, no loss of activity); Aeropyrum pernix [Sako 1997]

Enzyme: EC 3.4.24.B30: aeropyrolysin.
Class: Hydrolases > Acting on peptide bonds (peptidases) > Metalloendopeptidases
Protein:
- Aeropyrum pernix, Aeropyrum pernix DSM 11879 [Sako 1997]

References:
[Sako 1997] Sako, Y.; Croocker, P.C.; Ishida, Y. An extremely heat-stable extracellular proteinase (aeropyrolysin) from the hyperthermophilic archaeon Aeropyrum pernix K1 (1997), FEBS Lett., 415, 329-334.